Trimethylamine-N-oxide reductase 1 (torA, b0997, UniProt P33225); also called TMAO reductase 1, Trimethylamine oxidase 1

Organism: Escherichia coli K-12 MG1655
EC: 1.7.2.3
Location: Periplasm
General function: Involved in oxidoreductase activity
Specific function: Reduces trimethylamine-N-oxide (TMAO) into trimethylamine; an anaerobic reaction coupled to energy-yielding reactions

Reactions
Trimethylamine N-Oxide + 3 Hydrogen ion + Menaquinol 8 + 2 Electron => Trimethylamine + Water + 2 Hydrogen ion + menaquinone-8
Trimethylamine + 2 (ferricytochrome c)-subunit + Water => Trimethylamine N-Oxide + 2 (ferrocytochrome c)-subunit + 2 Hydrogen ion

Metabolites
2-Demethylmenaquinol 8; 2-Demethylmenaquinone 8; Hydrogen ion; Menaquinol 8; NAD; NADH; Trimethylamine; Trimethylamine N-Oxide; Water

Gene Ontology
Component: cell part; periplasmic space
Function: binding; catalytic activity; cation binding; electron carrier activity; ion binding; metal ion binding; molybdenum ion binding; oxidoreductase activity; oxidoreductase activity, acting on other nitrogenous compounds as donors; oxidoreductase activity, acting on other nitrogenous compounds as donors, cytochrome as acceptor; transition metal ion binding; trimethylamine-N-oxide reductase (cytochrome c) activity
Process: metabolic process; oxidation reduction

References
PMID 9278503, PMID 16738553, PMID 8022286, PMID 8905232, PMID 9427745, PMID 2512991, PMID 17218314, PMID 8302830